Fam65a: innate immunity interactions
Curated in InnateDB. Organism: Mus musculus.

- Tal1 interacts with Fam65a (physical association; Fam65a dna). chromatin immunoprecipitation assay, hematopoietic progenitor cell, hematopoietic cell line, PMID 19346495